Mapping of key differential metabolites between H and L groups in the relevant KEGG pathways
Alterations of the Gut Microbiota and Metabolomics Associated with the Different Growth Performances of Macrobrachium rosenbergii Families. Xuan Lan, et al. Animals (Basel). 2023 May;13(9). PMC10177557, F8

Mapping of key differential metabolites between H and L groups in the relevant KEGG pathways. The “Arachidonic acid metabolism pathway” is shown in khaki, the “α-Linolenic acid metabolism pathway” is in purple, the “Arginine and proline metabolism pathway” is in green, the “Arginine biosynthesis pathway” is in pink, the “Purine metabolism pathway” is in yellow, the “Taurine and hypotaurine metabolism pathway” is in gray, and the “TCA cycle pathway” is in blue. The up- and down-regulated metabolites are presented by red and blue arrows, respectively. And their font colors are also presented by red and blue, respectively. Dashed arrows indicate the connectivity to another pathway. The color of each square next to the bacteria represents the intensity of the bacteria abundance, the red indicates the highest abundance, and the yellow indicates the lowest abundance

Text mining of the figure suggests these Homo sapiens genes: CLEC10A, ISCU, APRT, MFAP1, ATP8A2, MTG1, NT5C2
